Pathway‐related heatmaps based on log2‐fold changes of differentially expressed genes (FDR < 0.01)
Pseudomonas putida KT2440 is naturally endowed to withstand industrial‐scale stress conditions. Andreas Ankenbauer, et al. Microb Biotechnol. 2020 Jul;13(4):1145-1161. PMC7264900, Fig. 4

Pathway‐related heatmaps based on log2‐fold changes of differentially expressed genes (FDR < 0.01). Genes are grouped with respect to their metabolic function. The first five columns next to the gene ID in each heatmap indicate transcriptional changes after 15 min and 1, 3, 9 and 25 h with respect to the non‐perturbed reference in the STR. The last three columns depict transcript changes measured at PFR ports P1, P3 and P5 with respect to the STR analog after 25 h. The heatmap coding is presented in the legend. G6P = glucose 6‐phosphate; EMP = Embden–Meyerhof–Parnas pathway from glyceraldehyde‐3‐phosphate to pyruvate; ED = Entner–Doudoroff pathway; PHA = polyhydroxyalkanoate.

Automatic matches of the figure's words to Homo sapiens gene names (unchecked): MAEA, THADA, UBR5, EDA, PRKG1, ENO2, ENO3, ENO1, ENO4, PHKA2, SDHA, SDHB, SDHC, SDHD, MAP4K3, GPR3, MCAT, ACD, KAT2B, AACS, STATH
